Snx1 (MGI:MGI:1928395)
GO-CAM causal activity model. Organism: Mus musculus.

Annotated activities:
- Snx1 acts causally upstream of or within negative regulation of transforming growth factor beta receptor signaling pathway [direct assay: PMID 15239668]
- Snx1 has protein binding; input Rasl11b [physical interaction: PMID 15239668]
Other statements:
- Snx1 (located in early endosome) [direct assay: PMID 19549681]
- Snx1 (located in endosome) [direct assay: PMID 15078902]
- Snx1 (located in perinuclear region of cytoplasm) [direct assay: PMID 19549681]